cyclo-Arg-Pro biosynthetic gene cluster (FunBGCs FBGC00657)

Organism: Apiospora montagnei
Core enzymes: RCDPS

Genes, in cluster order
- amaA (WCB22923.1): arginine-containing cyclodipeptide synthase AmaA

References: PMID 36702957, doi:10.1038/s41589-022-01246-6